Aspirin aluminum (JP18)
KEGG drug D05181

## Properties
  Formula: (C9H7O4)2. Al. OH
  Exact mass: 402.0531
  Mol weight: 402.29

## Efficacy
  Analgesic, COX inhibitor

## Targets
  PTGS1 (COX1)
  PTGS2 (COX2)

## Pathways of the targets
  Arachidonic acid metabolism (hsa00590)

## Class
  Blood modifier agent
  DG01950  Antithrombotic agent
  DG01712  Antiplatelet agent
  Anti-inflammatory
  DG01504  Nonsteroidal anti-inflammatory drug (NSAID)
  DG01909  Anti-inflammatory drug, salicylic acid derivatives

## Classification
  Anatomical Therapeutic Chemical (ATC) classification > A ALIMENTARY TRACT AND METABOLISM > A01 STOMATOLOGICAL PREPARATIONS > A01A STOMATOLOGICAL PREPARATIONS > A01AD Other agents for local oral treatment > A01AD05 Acetylsalicylic acid
  Anatomical Therapeutic Chemical (ATC) classification > B BLOOD AND BLOOD FORMING ORGANS > B01 ANTITHROMBOTIC AGENTS > B01A ANTITHROMBOTIC AGENTS > B01AC Platelet aggregation inhibitors excl. heparin > B01AC06 Acetylsalicylic acid
  Anatomical Therapeutic Chemical (ATC) classification > N NERVOUS SYSTEM > N02 ANALGESICS > N02B OTHER ANALGESICS AND ANTIPYRETICS > N02BA Salicylic acid and derivatives > N02BA01 Acetylsalicylic acid
  Classification of Japanese OTC drugs > Agents for nervous and sensory systems > 01 Cold remedy (oral use)
  Classification of Japanese OTC drugs > Agents for nervous and sensory systems > 03 Antipyretic analgesic agents
  Risk category of Japanese OTC drugs > Designated second-class OTC drugs > Inorganic and organic chemicals > Aspirin
  Risk category of Japanese OTC drugs > Second-class OTC drugs > Inorganic and organic chemicals > Aspirin
  Drug groups > Blood modifier agent > DG01950  Antithrombotic agent > DG01712  Antiplatelet agent > DG00015  Acetylsalicylic acid
  Drug groups > Anti-inflammatory > DG01504  Nonsteroidal anti-inflammatory drug (NSAID) > DG01909  Anti-inflammatory drug, salicylic acid derivatives > DG00015  Acetylsalicylic acid
  Target-based classification of drugs > Enzymes > Oxidoreductases (EC1) > Prostaglandin synthase > PTGS1 (COX1)
  Target-based classification of drugs > Enzymes > Oxidoreductases (EC1) > Prostaglandin synthase > PTGS2 (COX2)
  Drugs listed in the Japanese Pharmacopoeia > Chemicals

## Comment
  Salicylic acid derivative
  ATC code: A01AD05 B01AC06 N02BA01
  Chemical structure group: DG00015
  Product (DG00015): D00109<JP>

## Cross-references
  CAS: 23413-80-1
  PubChem: 47206905
  LigandBox: D05181
  NIKKAJI: J53.499D
